Hrnr (MGI:MGI:3046938)
Organism: Mus musculus
Type: Gene Ontology causal activity model

Annotated activities:
- Hrnr acts causally upstream of or within hematopoietic progenitor cell differentiation [mutant phenotype: PMID 24029230]
Other statements:
- Hrnr (located in cornified envelope) [direct assay: PMID 11572870]